Pathway figure: Hepatic Overexpression of Glycerol-sn-3-phosphate Acyltransferase 1 in Rats Causes Insulin Resistance
Paper: Hepatic Overexpression of Glycerol-sn-3-phosphate Acyltransferase 1 in Rats Causes Insulin Resistance. Cynthia A. Nagle, et al. J Biol Chem. ;282(20):14807. PMC2819346, FIGURE 1
Automatic matches of the figure's words to Homo sapiens gene names (unchecked): GPAT3, LPA, PEPC, PC

Caption: GPAT isoforms located in mitochondria (GPAT1) and endoplasmic reticulum (ER) (GPAT3) catalyze the initial step in the synthesis of TAG. Acyl-CoA use for β-oxidation or TAG synthesis is regulated reciprocally by carnitine palmitoyltransferase-1 (CPT-1) and GPAT1. LPA, phosphatidic acid (PA), and DAG, TAG, phosphatidylethanolamine (PE), phosphatidylcholine (PC), and fatty acid (FA) were used.
